Regulon: HisR regulon
Species: Thermoanaerobacter ethanolicus X514
Database: RegPrecise 3
Biological process: Histidine biosynthesis
Effector: Histidine
Regulator family: TrpR
Regulator locus tag: Teth514_0536
Regulog: HisR - Thermoanaerobacterales
Regulator type: Transcription factor
Regulation mode: repressor
Size: 9 genes in 1 operons
Method: comparative genomics reconstruction; positions are relative to the first gene's start codon

Regulated operons:
- hisZ-hisG-hisD-hisC-hisB-hisH-hisA-hisF-hisIE. Site: TACTTTATCACGTTACAAAG at -45 (score 5.3). Genes: hisZ (Teth514_0999): ATP phosphoribosyltransferase regulatory subunit (EC 2.4.2.17); hisG (Teth514_1000): ATP phosphoribosyltransferase catalytic subunit (EC 2.4.2.17); hisD (Teth514_1001): Histidinol dehydrogenase (EC 1.1.1.23); hisC (Teth514_1002): Histidinol-phosphate aminotransferase (EC 2.6.1.9); hisB (Teth514_1003): Imidazoleglycerol-phosphate dehydratase (EC 4.2.1.19); hisH (Teth514_1004): Imidazole glycerol phosphate synthase amidotransferase subunit (EC 2.4.2.-); hisA (Teth514_1005): Phosphoribosylformimino-5-aminoimidazole carboxamide ribotide isomerase (EC 5.3.1.16); hisF (Teth514_1006): Imidazole glycerol phosphate synthase cyclase subunit (EC 4.1.3.-); hisIE (Teth514_1007): Phosphoribosyl-AMP cyclohydrolase (EC 3.5.4.19) / Phosphoribosyl-ATP pyrophosphatase (EC 3.6.1.31).
